6-phosphogluconate dehydrogenase, decarboxylating 1 (GND1, YHR183W, UniProt P38720)

Organism: Saccharomyces cerevisiae S288C
EC: 1.1.1.44
Location: Cytoplasm
General function: Involved in oxidoreductase activity
Specific function: Catalyzes the oxidative decarboxylation of 6- phosphogluconate to ribulose 5-phosphate and CO(2), with concomitant reduction of NADP to NADPH

Reactions
6-Phosphogluconic acid + NADP => Carbon dioxide + NADPH + D-ribulose 5-phosphate

Pathways
Glutathione metabolism (PW002395); Glutathione metabolism (ec00480); Pentose phosphate pathway (ec00030)

Metabolites
6-Phosphogluconic acid; NADPH; NADP; Carbon dioxide; D-ribulose 5-phosphate

Gene Ontology
Function: phosphogluconate dehydrogenase (decarboxylating) activity; binding; nucleotide binding; oxidoreductase activity; cofactor binding; oxidoreductase activity, acting on CH-OH group of donors; oxidoreductase activity, acting on the CH-OH group of donors, NAD or NADP as acceptor; NADP or NADPH binding; coenzyme binding; catalytic activity
Process: oxidation reduction; small molecule metabolic process; alcohol metabolic process; monosaccharide metabolic process; hexose metabolic process; glucose metabolic process; glucose catabolic process; metabolic process; pentose-phosphate shunt

References
PMID 8091229, PMID 7895733, PMID 14562095, PMID 14562106, PMID 18407956, PMID 17570834